Molecular mechanisms and therapeutic potential of tryptophan metabolism in gut-brain signaling transduction: a narrative review
Molecular mechanisms and therapeutic potential of tryptophan metabolism in gut-brain signaling transduction: a narrative review. Jiuba Zhang, et al. J Neuroinflammation. 2026;23(NA). PMC13094116, F1

Three metabolic pathways of Trp: the Kyn pathway, indole pathway, and 5-HT pathway

Possible Homo sapiens genes, matched automatically to the figure's text: AFMID, ACMSD, KMO, MAOB, AANAT, TPH1
